Enniatin biosynthesis in Fusarium equiseti (Fusarium scirpi)

Class: Antibiotic biosynthesis

Member: Enniatin synthase, gene ESYN1, UniProt Q00869, EC 6.3.2.-, 2.1.1.-
  Cofactors: pantetheine 4'-phosphate
  Regulation: The N-methylation activity is inhibited by S-adenosyl-L-homocysteine and sinefugin.
  Function: Nonribosomal peptide synthetase that synthesizes enniatin by coupling three D-hydroxycarboxylic acids and three L-amino acids via amide and ester bonds in an alternating fashion (PubMed:10887181, PubMed:7601090). Whereas ESYN1 can accept different amino acids as precursors (L -valine, L-isoleucine or L-leucine), only one species of D-hydroxycarboxylic acid can be found in natural enniatin isolates (D-hydroxyisovaleric acid, D-Hiv) (PubMed:10887181, PubMed:7601090). D-Hiv stems from L-valine deanimation by a valine aminotransferase to 2-keto-isovaleric acid (2-Kiv), which becomes subsequently reduced by a keto-isovaleric acid reductase (KivR) to D-Hiv (PubMed:10887181, PubMed:7601090). Peptide bond formation and N-methylation of the amino acid occur before three enzyme-bound dipeptidols are condensed to a hexapeptidol (PubMed:10887181, PubMed:7601090).
  Evidence for the pathway: experimental (PMID:10887181, PMID:7601090, PMID:8483420)
